Pathway figure: STING-Mediated Sensing of Bacterial Cyclic Dinucleotides (CDNs) and Microbial DNA in Human Cells
Paper: The Gut Microbiota of Drosophila melanogaster: A Model for Host–Microbe Interactions in Metabolism, Immunity, Behavior, and Disease. Kyu Hong Cho, et al. Microorganisms. 2025 Nov;13(11). PMC12654540, F4
Possible Homo sapiens genes, matched automatically to the figure's text: CGAS, TBK1, IRF3

Caption: STING-Mediated Sensing of Bacterial Cyclic Dinucleotides (CDNs) and Microbial DNA in Human Cells. This diagram illustrates the STING (Stimulator of Interferon Genes) signaling pathway in the human cell cytosol in response to bacterial CDNs (c-di-AMP and c-di-GMP) and microbial DNA. Bacterial CDNs directly bind to STING, while microbial DNA is sensed by cyclic GMP-AMP synthase (cGAS), leading to the production of cyclic GMP-AMP (cGAMP), a second messenger that also activates STING. Upon activation, STING recruits and activates the kinase TBK1, which phosphorylates the transcription factors NF-κB and IRF3. These factors translocate into the nucleus, where they drive the transcription of type I interferon gene (Ifnβ), thereby initiating an innate immune response
